EC 3.6.5.2: small monomeric GTPase (BRENDA) (part 8 of 9)

Protein in Trypanosoma brucei: studied in [Field 2008]; TbgDal_VIII4880 (C9ZVV9) [Hemsworth 2013]
Natural substrates and products in Trypanosoma brucei: GTP + H2O -> GDP + phosphate [Hemsworth 2013]; the enzyme interacts with tubulin and co-localises to the flagellar pocket with BBS1 when this protein is overexpressed [Hemsworth 2013]
Substrates and products in Trypanosoma brucei: GTP + H2O -> GDP + phosphate (nucleotide binding pocket and binding structures, overview) [Hemsworth 2013]
Metals and ions in Trypanosoma brucei: Mg2+ (required) [Hemsworth 2013]
Function in Trypanosoma brucei: malfunction (RNAi knockdown of Trypanosom brucei Arl6 results in shortening of the trypanosome flagellum without loss of motility) [Hemsworth 2013]; structure analysis and comparison of trypanosomal and human Arl6/BBS3 proteins, overview. Analysis of the TbArl6 active site confirms that it lacks the key glutamine that activates the nucleophile during GTP hydrolysis in other small GTPases. The trypanosomal proteins are significantly shorter at their N-termini suggesting a different method of membrane insertion compared to humans. Two surface patches may be important for protein-protein interactions [Hemsworth 2013]
Post-translational modification in Trypanosoma brucei: lipoprotein (the enzyme is N-myristoylated) [Hemsworth 2013]
Subunits in Trypanosoma brucei: monomer (1 * 21803, multi-angle laser light scattering and sequence calculation) [Hemsworth 2013]; structure of TbArl6, modeling, overview [Hemsworth 2013]
Molecular weight in Trypanosoma brucei: 21400 Da (enzyme with bound GppNp, gel filtration) [Hemsworth 2013]; 21700 Da (enzyme with bound GDPs, gel filtration) [Hemsworth 2013]; 21800 Da (multi-angle laser light scattering and sequence calculation) [Hemsworth 2013]; 21803 Da (1 * 21803, multi-angle laser light scattering and sequence calculation) [Hemsworth 2013]
Crystal structure in Trypanosoma brucei: purified enzyme complexed with non-hydrolysable GTP analog GppNp, mixing of 8 mM guanosine 5'-[beta,gamma-imido]triphosphate (GppNp) and 92 mg/ml TbArl6 protein are mixed with 0.2 M CsCl and 2.2 M (NH4)2SO4, X-ray diffraction structure determination and analysis at 2.0 A resolution, molecular replacement using the human Arl6 structure, PDB ID 2h57, as the search model [Hemsworth 2013]
Cloning in Trypanosoma brucei: recombinant expression of N-terminally His6-tagged TbArl6 [Hemsworth 2013]
Purification in Trypanosoma brucei: recombinant N-terminally His6-tagged TbArl6 by affinity chromatgraphy and gelfiltration [Hemsworth 2013]
Names used in Trypanosoma brucei: small GTPase [Field 2008, Hemsworth 2013]; Arl6/BBS3 [Hemsworth 2013]; TbArl6 [Hemsworth 2013]

Protein in Procambarus clarkii: collected from the Hupo market in Hefei, China [Feng 2019]
Natural substrates and products in Procambarus clarkii: Rac1 can interact with the PBD domain of p21-activated kinase 1 (PAK1) [Feng 2019]
Function in Procambarus clarkii: malfunction (RNA interference of Pc-Rac1 affects the mRNA expression levels of immune-related genes lectin, Toll, crustin, TNF, ALF and cactus) [Feng 2019]; metabolism (Rac1 can interact with the PBD domain of p21-activated kinase 1 (PAK1)) [Feng 2019]; physiological function (Pc-Rac1 is involved in the innate immune responses in Procambarus clarkii) [Feng 2019]
Expression in Procambarus clarkii: up-regulated (the transcriptional expression level of Pc-Rac1 is significantly upregulated in hemocytes and hepatopancreas after lipopolysaccharide (LPS) or polyinosinic:polycytidylic acid (poly I:C) induction. Induced expression pattern of Pc-Rac1 in various tissues by immunostimulating challenges) [Feng 2019]
Source tissue in Procambarus clarkii: gill [Feng 2019]; heart [Feng 2019]; hemocyte (highest expression level) [Feng 2019]; hepatopancreas (lowest expression level) [Feng 2019]; intestine [Feng 2019]; Pc-Rac1 is expressed in all examined tissues with the highest expression level in hemocytes [Feng 2019]; muscle [Feng 2019]; stomach [Feng 2019]
Subunits in Procambarus clarkii: x * 21400, about, sequence calculation [Feng 2019]
pI in Procambarus clarkii: 8.62 (sequence calculation) [Feng 2019]
Cloning in Procambarus clarkii: gene rac1, DNA and amino acid sequence determination and analysis, sequence comparisons and phylogenetic analysis, real-time PCR enzyme expression analysis [Feng 2019]
Names used in Procambarus clarkii: Pc-Rac1 [Feng 2019]; Rac1 [Feng 2019]; Ras-related C3 botulinum toxin substrate 1 [Feng 2019]; small GTPase [Feng 2019]

Protein in Pisum sativum: studied in [Inaba 2002]; TOC34 (Q41009) [Koenig 2008]
Natural substrates and products in Pisum sativum: GTP + H2O -> GDP + phosphate (acts on the intracellular membrane through the trafficking pathway) [Inaba 2002]; GTP + H2O -> GDP + phosphate (transport of precursor proteins across chloroplast membranes involves the GTPases Toc33/34 and Toc159 at the outer chloroplast envelope) [Koenig 2008]
Substrates and products in Pisum sativum: GTP + H2O -> GDP + phosphate [Inaba 2002]
Localisation in Pisum sativum: endosome (recombinant Pra2 is predominantly localized on Golgi stacks and endosomes) [Inaba 2002]; Golgi apparatus (recombinant Pra2 is predominantly localized on Golgi stacks and endosomes) [Inaba 2002]; Golgi apparatus (recombinant Pra3 is likely to be localized on the trans-Golgi network and/or the prevacuolar compartment) [Inaba 2002]; membrane [Inaba 2002]; subcellular localization [Inaba 2002]
Source tissue in Pisum sativum: epicotyl (etiolated) [Inaba 2002]
Subunits in Pisum sativum: dimer (the small GTPase Toc33/34 can homodimerize. Dimerization is independent of nucleotide loading state. GTPase activation by dimerization is sparse. The dimer is not self-activating, possibly lacking an additional regulatory layer) [Koenig 2008]
Crystal structure in Pisum sativum: sitting-drop vapor-diffusion technique, structure of the GMPPNP-bound state of Toc33/34 GTPase [Koenig 2008]
Cloning in Pisum sativum: Pra2 cDNA, expression in tobacco Bright Yellow 2 cells [Inaba 2002]; Pra3 cDNA, expression in tobacco Bright Yellow 2 cells [Inaba 2002]; expression in Escherichia coli [Koenig 2008]
Purification in Pisum sativum: the cytosolic G domain of psToc34 (lacking the C-terminal membrane anchor) is purified mainly in the GDP-bound form after recombinant protein production in Escherichia coli [Koenig 2008]
Names used in Pisum sativum: Pra2 (member of the Ypt3/Rab11 family) [Inaba 2002]; Pra3 (member of the Ypt3/Rab11 family) [Inaba 2002]; GTPase Toc33/34 [Koenig 2008]

Protein in Schizosaccharomyces pombe: studied in [Hatano 2015]; alp41 (Q09767) (gene alp41) [Mori 2013]
Natural substrates and products in Schizosaccharomyces pombe: GTP + H2O -> GDP + phosphate [Mori 2013]; Alp41 GTPase interacts with cofactor C, but with cofactor D, Alp1D, only when bound to GDP [Mori 2013]
Metals and ions in Schizosaccharomyces pombe: Mg2+ (required) [Mori 2013]
Activators (+) in Schizosaccharomyces pombe: Tbc1/cofactor C (acts as a GTPase-activating protein, GAP, in regulating GTPase Alp41/Arl2. Tbc1 and Alp41 directly interact. Tbc1 is the orthologue of cofactor C and is able to form a supercomplex with Alp1D and Alp21E. Temperature-sensitive mutants of tbc1 show loss of microtubules. If Tbc1 loses its GAP activity as in the tbc1-11 mutant, Alp41 will no longer be converted from its active, GTP-bound state to the inactive, GDP-bound state) [Mori 2013]
Function in Schizosaccharomyces pombe: evolution (enzyme Ryh1 belongs to the Rab-family GTPases) [Hatano 2015]; physiological function (the enzyme Ryh1 activates the target of rapamycin complex 2, TORC2, a protein kinase complex that is required for the TORC2-Gad8 pathway, which is essential for growth under glucose-limited conditions. the nucleotide-binding state of Ryh1 is regulated in response to glucose mediating the nutrient signal to TORC2. In glucose-rich growth media, the GTP-bound form of Ryh1 induces TORC2-dependent phosphorylation of Gad8, a downstream target of TORC2 in fission yeast. Upon glucose deprivation, Ryh1 becomes inactive, which turns off the TORC2-Gad8 pathway. During glucose starvation, Gad8 phosphorylation by TORC2 gradually recovers independently of Ryh1, implying an additional TORC2 activator that is regulated negatively by glucose. The paired positive and negative regulatory mechanisms may allow fine-tuning of the TORC2-Gad8 pathway) [Hatano 2015]; evolution (Alp41/Arl2 is a highly conserved small GTPase) [Mori 2013]; malfunction (if Tbc1 loses its GAP activity as in the tbc1-11 mutant, Alp41 will no longer be converted from its active, GTP-bound state to the inactive, GDP-bound state. Overproduction of GTP or GDP form of Alp41 is toxic to the cell) [Mori 2013]; metabolism (the tubulin cofactor pathway consists of a specific set of chaperones that aid the folding of alpha- and beta-tubulin monomers into a functional heterodimer, with the introduction of cofactor C, GTP hydrolysis occurs, triggering the release of the newly folded alpha/beta-tubulin heterodimer for addition to the plus end of the microtubule, modeling of the final stages of the tubulin cofactor pathway that includes a dual role for both Tbc1 and Alp1D in opposing regulation of the microtubule. Alp41 GTPase interacts with cofactor D, Alp1D, only when bound to GDP) [Mori 2013]; physiological function (dual role of fission yeast Tbc1/cofactor C orchestrates microtubule homeostasis in tubulin folding and acts as a GTPase activating protein for GTPase Alp41/Arl2, Tbc1 and Alp41 directly interact, mutational analysis, overview. Tbc1 is the cofactor C involved in correct folding of alphabeta-tubulin heterodimers, critical for microtubule dynamics. The expression of GDP- or GTP-bound Alp41 shows a microtubule loss phenotype, continuous cycling between these forms seems important for its functions. Alp41 GTPase interacts with cofactor D, Alp1D, only when bound to GDP, GDP-bound Alp41 sequesters overproduced Alp1D from microtubules and rescues abnormal microtubule structures) [Mori 2013]
Variants in Schizosaccharomyces pombe: overproduction of GTP or GDP form of Alp41 is toxic to the cell [Mori 2013]
Cloning in Schizosaccharomyces pombe: recombinant expression of His6-tagged Alp41 in Escherichia coli, coexpression with activator Tbc1. HAT-tagged Tbc1 coimmunoprecipitates with GFP-tagged Alp41 [Mori 2013]
Names used in Schizosaccharomyces pombe: Ryh1 [Hatano 2015]; Ryh1 GTPase [Hatano 2015]; Alp41 [Mori 2013]; Alp41/Arl2 [Mori 2013]; GTPase Alp41/Arl2 [Mori 2013]; small GTPase [Mori 2013]

Protein in Thermotoga maritima: der (Q9X1F8) [Hwang 2012]
Natural substrates and products in Thermotoga maritima: GTP + H2O -> GDP + phosphate [Hwang 2012]
Substrates and products in Thermotoga maritima: GTP + H2O -> GDP + phosphate (GTP binds to Der in a cooperative manner and the interruption of cooperative nucleotide association disrupts the interaction of Der with the 50S subunit) [Hwang 2012]
Metals and ions in Thermotoga maritima: Mg2+ (required, binding structure analysis) [Hwang 2012]
Inhibitors (-) in Thermotoga maritima: 3-([(2E)-2-cyano-3-(4-methoxy-3-[(naphthalen-1-ylcarbonyl)oxy]phenyl)prop-2-enoyl]amino)benzoic acid (the compound is both biologically active against bacterial cells and a putative enzymatic inhibitor of Der GTPase homologue) [Hwang 2012]; 5-(3-chloro-4-[(3-fluorobenzyl)oxy]-5-methoxybenzyl)-1-(4-hydroxyphenyl)pyrimidine-2,4,6(1H,3H,5H)-trione [Hwang 2012]; 5-chloro-3-(2-oxo-2-(4-[3-(trifluoromethyl)phenyl]piperazin-1-yl)ethyl)-1H-indole-2-carboxylic acid (the compound is both biologically active against bacterial cells and a putative enzymatic inhibitor of Der GTPase homologue) [Hwang 2012]; ethyl ([2-(2-methoxy-4-((Z)-[1-(4-methylphenyl)-2,4,6-trioxotetrahydropyrimidin-5(2H)-ylidene]methyl)phenoxy)ethyl]sulfanyl)acetate [Hwang 2012]; structure-based design of enzyme Der inhibitors using the X-ray crystal structure of Thermotoga maritima Der, computer-aided pharmacophore modeling. Analysis of the interactions of the inhibitory compounds with the Der GTP-binding site to understand the mechanism of inhibition. No or poor inhibition by 3-[(4Z)-5-hydroxy-3-methyl-4-([5-(2-methyl-5-nitrophenyl)furan-2-yl]methylidene)-4,5-dihydro-1H-pyrazol-1-yl]benzoic acid, 3-[(4Z)-4-([5-(3-acetylphenyl)furan-2-yl]methylidene)-5-hydroxy-3-methyl-4,5-dihydro-1H-pyrazol-1-yl]benzoic acid, 2-((Z)-[3-(4-carboxyphenyl)-4-oxo-2-thioxo-1,3-thiazolidin-5-ylidene]methyl)benzoic acid, (4E)-4-(2-[2-(3-methoxyphenoxy)ethoxy]benzylidene)-1-phenylpyrazolidine-3,5-dione, 3,4-bis([(3,4-dimethylphenoxy)acetyl]amino)benzoic acid, 2-(5,5-dimethyl-3-methylidenehexyl)-1-methyl-5-(3-adamantylbutyl)-3-propylbenzene, and 2-(3-([((2-[2-(dimethylamino)ethyl]-1H-indol-3-yl)methyl)sulfanyl]methyl)-5-methyl-1H-indol-2-yl)-N,N-dimethylethanamine [Hwang 2012]; N-(2-acetylphenyl)-4-([2-(4-chloro-2-methylphenoxy)propanoyl]amino)benzamide (the compound is both biologically active against bacterial cells and a putative enzymatic inhibitor of Der GTPase homologue) [Hwang 2012]
Function in Thermotoga maritima: each of the two Der GTP-binding domains expressed separately has an intrinsic GTPase activity, though the activity of the N-terminal GD1 domain is stronger than that of the GD2 domain [Hwang 2012]; physiological function (enzyme Der is an essential and widely conserved GTPase that assists assembly of a large ribosomal subunit in bacteria. Enzyme Der associates specifically with the 50S subunit in a GTP-dependent manner and the cells depleted of GTPase Der accumulate the structurally unstable 50S subunit, which dissociates into an aberrant subunit at a lower Mg2+ concentration. The enzyme Der is an essential and ubiquitous protein in bacteria) [Hwang 2012]
Subunits in Thermotoga maritima: Der has a C-terminal KH-like (RNA-binding module-like) domain flanked by two tandemly repeated GTP-binding domains at the N-terminus [Hwang 2012]
Crystal structure in Thermotoga maritima: crystal structure analysis, PDB ID 1MKY, computer-aided pharmacophore modeling and modeling of GTP and GDP binding to the enzyme, overview [Hwang 2012]
Cloning in Thermotoga maritima: recombinant expression of the enzyme in Escherichia coli strain BL21(DE3) [Hwang 2012]
Purification in Thermotoga maritima: recombinant enzyme from Escherichia coli strain BL21(DE3) [Hwang 2012]
Application in Thermotoga maritima: drug development (the enzyme Der may be an ideal cellular target against which antibiotics can be developed, lead compounds inhibiting Der GTPase provide scaffolds for the development of antibiotics against antibiotic-resistant pathogenic bacteria) [Hwang 2012]
Names used in Thermotoga maritima: Der [Hwang 2012]; Der GTPase [Hwang 2012]; double Era-like protein [Hwang 2012]

Protein in Deinococcus radiodurans: der (Q9RS19) [Hwang 2012]
Natural substrates and products in Deinococcus radiodurans: GTP + H2O -> GDP + phosphate [Hwang 2012]
Substrates and products in Deinococcus radiodurans: GTP + H2O -> GDP + phosphate (GTP binds to Der in a cooperative manner and the interruption of cooperative nucleotide association disrupts the interaction of Der with the 50S subunit) [Hwang 2012]
Metals and ions in Deinococcus radiodurans: Mg2+ (required, binding structure analysis) [Hwang 2012]
Inhibitors (-) in Deinococcus radiodurans: 3-([(2E)-2-cyano-3-(4-methoxy-3-[(naphthalen-1-ylcarbonyl)oxy]phenyl)prop-2-enoyl]amino)benzoic acid (the compound is both biologically active against bacterial cells and a putative enzymatic inhibitor of Der GTPase homologue) [Hwang 2012]; 5-(3-chloro-4-[(3-fluorobenzyl)oxy]-5-methoxybenzyl)-1-(4-hydroxyphenyl)pyrimidine-2,4,6(1H,3H,5H)-trione [Hwang 2012]; 5-chloro-3-(2-oxo-2-(4-[3-(trifluoromethyl)phenyl]piperazin-1-yl)ethyl)-1H-indole-2-carboxylic acid (the compound is both biologically active against bacterial cells and a putative enzymatic inhibitor of Der GTPase homologue) [Hwang 2012]; ethyl ([2-(2-methoxy-4-((Z)-[1-(4-methylphenyl)-2,4,6-trioxotetrahydropyrimidin-5(2H)-ylidene]methyl)phenoxy)ethyl]sulfanyl)acetate [Hwang 2012]; structure-based design of enzyme Der inhibitors using the X-ray crystal structure of Thermotoga maritima Der, computer-aided pharmacophore modeling. Analysis of the interactions of the inhibitory compounds with the Der GTP-binding site to understand the mechanism of inhibition. No or poor inhibition by 3-[(4Z)-5-hydroxy-3-methyl-4-([5-(2-methyl-5-nitrophenyl)furan-2-yl]methylidene)-4,5-dihydro-1H-pyrazol-1-yl]benzoic acid, 3-[(4Z)-4-([5-(3-acetylphenyl)furan-2-yl]methylidene)-5-hydroxy-3-methyl-4,5-dihydro-1H-pyrazol-1-yl]benzoic acid, 2-((Z)-[3-(4-carboxyphenyl)-4-oxo-2-thioxo-1,3-thiazolidin-5-ylidene]methyl)benzoic acid, (4E)-4-(2-[2-(3-methoxyphenoxy)ethoxy]benzylidene)-1-phenylpyrazolidine-3,5-dione, 3,4-bis([(3,4-dimethylphenoxy)acetyl]amino)benzoic acid, 2-(5,5-dimethyl-3-methylidenehexyl)-1-methyl-5-(3-adamantylbutyl)-3-propylbenzene, and 2-(3-([((2-[2-(dimethylamino)ethyl]-1H-indol-3-yl)methyl)sulfanyl]methyl)-5-methyl-1H-indol-2-yl)-N,N-dimethylethanamine [Hwang 2012]; N-(2-acetylphenyl)-4-([2-(4-chloro-2-methylphenoxy)propanoyl]amino)benzamide (the compound is both biologically active against bacterial cells and a putative enzymatic inhibitor of Der GTPase homologue) [Hwang 2012]
Function in Deinococcus radiodurans: physiological function (enzyme Der is an essential and widely conserved GTPase that assists assembly of a large ribosomal subunit in bacteria. Enzyme Der associates specifically with the 50S subunit in a GTP-dependent manner and the cells depleted of GTPase Der accumulate the structurally unstable 50S subunit, which dissociates into an aberrant subunit at a lower Mg2+ concentration. The enzyme Der is an essential and ubiquitous protein in bacteria) [Hwang 2012]
Subunits in Deinococcus radiodurans: Der has a C-terminal KH-like (RNA-binding module-like) domain flanked by two tandemly repeated GTP-binding domains at the N-terminus [Hwang 2012]
Cloning in Deinococcus radiodurans: recombinant expression of the His-tagged enzyme in Escherichia coli strain BL21(DE3) [Hwang 2012]
Purification in Deinococcus radiodurans: recombinant His-tagged enzyme from Escherichia coli strain BL21(DE3) by nickel affinity chromatography [Hwang 2012]
Application in Deinococcus radiodurans: drug development (the enzyme Der may be an ideal cellular target against which antibiotics can be developed, lead compounds inhibiting Der GTPase provide scaffolds for the development of antibiotics against antibiotic-resistant pathogenic bacteria) [Hwang 2012]
Names used in Deinococcus radiodurans: Der [Hwang 2012]; Der GTPase [Hwang 2012]; double Era-like protein [Hwang 2012]

Protein in Staphylococcus aureus: studied in [Hwang 2012]
Natural substrates and products in Staphylococcus aureus: GTP + H2O -> GDP + phosphate [Hwang 2012]
Substrates and products in Staphylococcus aureus: GTP + H2O -> GDP + phosphate (GTP binds to Der in a cooperative manner and the interruption of cooperative nucleotide association disrupts the interaction of Der with the 50S subunit) [Hwang 2012]
Metals and ions in Staphylococcus aureus: Mg2+ (required, binding structure analysis) [Hwang 2012]
Inhibitors (-) in Staphylococcus aureus: 3-([(2E)-2-cyano-3-(4-methoxy-3-[(naphthalen-1-ylcarbonyl)oxy]phenyl)prop-2-enoyl]amino)benzoic acid (the compound is both biologically active against bacterial cells and a putative enzymatic inhibitor of Der GTPase homologue) [Hwang 2012]; 5-(3-chloro-4-[(3-fluorobenzyl)oxy]-5-methoxybenzyl)-1-(4-hydroxyphenyl)pyrimidine-2,4,6(1H,3H,5H)-trione [Hwang 2012]; 5-chloro-3-(2-oxo-2-(4-[3-(trifluoromethyl)phenyl]piperazin-1-yl)ethyl)-1H-indole-2-carboxylic acid (the compound is both biologically active against bacterial cells and a putative enzymatic inhibitor of Der GTPase homologue) [Hwang 2012]; ethyl ([2-(2-methoxy-4-((Z)-[1-(4-methylphenyl)-2,4,6-trioxotetrahydropyrimidin-5(2H)-ylidene]methyl)phenoxy)ethyl]sulfanyl)acetate [Hwang 2012]; structure-based design of enzyme Der inhibitors using the X-ray crystal structure of Thermotoga maritima Der, computer-aided pharmacophore modeling. Analysis of the interactions of the inhibitory compounds with the Der GTP-binding site to understand the mechanism of inhibition. No or poor inhibition by 3-[(4Z)-5-hydroxy-3-methyl-4-([5-(2-methyl-5-nitrophenyl)furan-2-yl]methylidene)-4,5-dihydro-1H-pyrazol-1-yl]benzoic acid, 3-[(4Z)-4-([5-(3-acetylphenyl)furan-2-yl]methylidene)-5-hydroxy-3-methyl-4,5-dihydro-1H-pyrazol-1-yl]benzoic acid, 2-((Z)-[3-(4-carboxyphenyl)-4-oxo-2-thioxo-1,3-thiazolidin-5-ylidene]methyl)benzoic acid, (4E)-4-(2-[2-(3-methoxyphenoxy)ethoxy]benzylidene)-1-phenylpyrazolidine-3,5-dione, 3,4-bis([(3,4-dimethylphenoxy)acetyl]amino)benzoic acid, 2-(5,5-dimethyl-3-methylidenehexyl)-1-methyl-5-(3-adamantylbutyl)-3-propylbenzene, and 2-(3-([((2-[2-(dimethylamino)ethyl]-1H-indol-3-yl)methyl)sulfanyl]methyl)-5-methyl-1H-indol-2-yl)-N,N-dimethylethanamine [Hwang 2012]; N-(2-acetylphenyl)-4-([2-(4-chloro-2-methylphenoxy)propanoyl]amino)benzamide (the compound is both biologically active against bacterial cells and a putative enzymatic inhibitor of Der GTPase homologue) [Hwang 2012]
Function in Staphylococcus aureus: physiological function (enzyme Der is an essential and widely conserved GTPase that assists assembly of a large ribosomal subunit in bacteria. Enzyme Der associates specifically with the 50S subunit in a GTP-dependent manner and the cells depleted of GTPase Der accumulate the structurally unstable 50S subunit, which dissociates into an aberrant subunit at a lower Mg2+ concentration. The enzyme Der is an essential and ubiquitous protein in bacteria) [Hwang 2012]
Subunits in Staphylococcus aureus: Der has a C-terminal KH-like (RNA-binding module-like) domain flanked by two tandemly repeated GTP-binding domains at the N-terminus [Hwang 2012]
Cloning in Staphylococcus aureus: recombinant expression of the His-tagged enzyme in Escherichia coli strain BL21(DE3) [Hwang 2012]
Purification in Staphylococcus aureus: recombinant His-tagged enzyme from Escherichia coli strain BL21(DE3) by nickel affinity chromatography [Hwang 2012]
Application in Staphylococcus aureus: drug development (the enzyme Der may be an ideal cellular target against which antibiotics can be developed, lead compounds inhibiting Der GTPase provide scaffolds for the development of antibiotics against antibiotic-resistant pathogenic bacteria) [Hwang 2012]
Names used in Staphylococcus aureus: Der [Hwang 2012]; Der GTPase [Hwang 2012]; double Era-like protein [Hwang 2012]

Protein in Xenopus laevis: studied in [Saitoh 1996, Guemar 2007, Miller 2009]
Natural substrates and products in Xenopus laevis: GTP + H2O => GDP + phosphate [Saitoh 1996]
Activators (+) in Xenopus laevis: GTPase activating protein GAP [Saitoh 1996]; guanine nucleotide exchange factor [Miller 2009]
Inhibitors (-) in Xenopus laevis: GTPase activating protein [Miller 2009]
Localisation in Xenopus laevis: cytosol [Saitoh 1996]
Source tissue in Xenopus laevis: egg [Saitoh 1996]; embryo (RhoV mRNA is maternally expressed and accumulates shortly after gastrulation in the neural crest forming region. Rho functions in pathways that control neural crest cells specification) [Guemar 2007]; embryo [Miller 2009]
Cloning in Xenopus laevis: expression in Escherichia coli [Saitoh 1996]
Purification in Xenopus laevis: recombinant enzymes, affinity chromatography [Saitoh 1996]
Names used in Xenopus laevis: Ran (Ras-related, participating in nucleocytoplasmatic transport) [Saitoh 1996]; small GTPase RhoV [Guemar 2007]; Cdc42 [Miller 2009]; Rac [Miller 2009]; Rho GTPase [Miller 2009]; RhoA [Miller 2009]

Protein in Oryctolagus cuniculus: elF-2 [Bourne 1991]; Q5U814, RhoA (Q6DUE5) [Atre 2009]
Natural substrates and products in Oryctolagus cuniculus: GTP + H2O => GDP + phosphate (unidirectional cycle in which exchange of GDP for GTP turns on a switch and GTP hydrolysis turns it off) [Bourne 1991]
Activators (+) in Oryctolagus cuniculus: GTPase activating protein GAP (stimulating intrinsic GTPase acitivity) [Bourne 1991]; the small GTPase Cdc42 is upregulated during cell invasion by Candida albicans [Atre 2009]; the small GTPase Rac1 is upregulated during cell invasion by Candida albicans [Atre 2009]; the small GTPase RhoA is upregulated during cell invasion by Candida albicans [Atre 2009]
Source tissue in Oryctolagus cuniculus: corneal epithelial cell (upon infection with Candida albicans, a significant increase in the mRNA level is observed) [Atre 2009]; SIRC cell (uninfected normal cells have considerable levels of Cdc42, upon infection with Candida albicans and a significant increase in the mRNA level) [Atre 2009]; SIRC cell (uninfected normal cells have negligible quantities of mRNA for Rac1, upon infection with Candida albicans a significant increase in the mRNA level is observed) [Atre 2009]; SIRC cell (uninfected normal cells have negligible quantities of mRNA for RhoA, upon infection with Candida albicans a significant increase in the mRNA level is observed) [Atre 2009]
Names used in Oryctolagus cuniculus: elF-2 [Bourne 1991]; Cdc42 [Atre 2009]; Rac1 [Atre 2009]; RhoA [Atre 2009]

Protein in Trypanosoma cruzi: Rab5 (Q58XP3) [Araripe 2005]; Q68U42 [Ramos 2005]; studied in [de Melo 2006]
Natural substrates and products in Trypanosoma cruzi: GTP + H2O -> GDP + phosphate [Ramos 2005, de Melo 2006]
Substrates and products in Trypanosoma cruzi: GTP + H2O -> GDP + phosphate (GTPase TcRho1 is required for differentiation of epimastigote to trypomastigote forms during the parasite cell cycle. TcRho1 plays a conserved regulatory role in cell-substrate adhesion in both NIH-3T3 fibroblasts and Trypanosoma cruzi epimastigotes. TcRho1 may regulate the substrate-adhesion in Trypanosoma cruzi,a critical step for successful progression of the parasite life cycle) [de Melo 2006]
Localisation in Trypanosoma cruzi: endosome [Araripe 2005]; cytosol [Ramos 2005]; not associated to membranes [Ramos 2005]
Source tissue in Trypanosoma cruzi: epimastigote [Araripe 2005, Ramos 2005]; spheromastigote [Araripe 2005]; trypomastigote (metacyclic) [Araripe 2005]
Names used in Trypanosoma cruzi: Rab GTPase protein 5 [Araripe 2005]; Ras-related protein rab-5, putative [Araripe 2005]; TcRABL4 [Ramos 2005]; GTPase TcRho1 [de Melo 2006]

Protein in Caenorhabditis elegans: wild-type strain N2 Bristol [Spencer 2001]; studied in [Mangahas 2008, Caruso 2008]
Natural substrates and products in Caenorhabditis elegans: GTP + H2O -> GDP + phosphate (RHO-1 plays a role in hypodermal P cell migration to a ventral position during larval development) [Spencer 2001]; small GTPase Rab2 functions in the removal of apoptotic cells [Mangahas 2008]; GTPase-mediated regulation of the unfolded protein response in Caenorhabditis elegans is dependent on the AAA+ ATPase CDC-48 [Caruso 2008]
Substrates and products in Caenorhabditis elegans: GTP + H2O -> GDP + phosphate [Spencer 2001]
Activators (+) in Caenorhabditis elegans: UNC-73 (Trio-like guanine nucleotide exchange factor encoded by unc-73, acts as an activator of RHO-1 in the migration process, the UNC-73 GEF2 domain may have the exchange activity on RHO-1 in vivo) [Spencer 2001]
Inhibitors (-) in Caenorhabditis elegans: N-(2-chlorobenzyl)-N-[[(4-methylphenyl)sulfonyl]carbamoyl]-L-alanine (Rho toxin from Clostridium botulinum, ADP-ribosylates and specifically inactivates rho-1) [Spencer 2001]
Variants in Caenorhabditis elegans: G14V (constitutively active or gain of function) [Spencer 2001]; eliminating or reducing rho-1 gene function by using a dominant-negative transgene or dsRNA interference results in a severe defect in migration of hypodermal P cells to a ventral position [Spencer 2001]; T19N (dominant negative mutation, phenotype) [Spencer 2001]
Cloning in Caenorhabditis elegans: T19N and G14V mutant rho-1 cDNA [Spencer 2001]
Names used in Caenorhabditis elegans: RHO-1 (RhoA GTPase homologue) [Spencer 2001]; small GTPase Rab2 [Mangahas 2008]

References:
[Saitoh 1996] Saitoh, H.; Cooke, C.A.; Burgess, W.H.; Earnshaw, W.C.; Dasso, M. Direct and indirect association of the small GTPase Ran with nuclear pore proteins and soluble transport factors: Studies in Xenopus laevis egg extracts (1996), Mol. Biol. Cell, 7, 1319-1334.
[Bourne 1991] Bourne, H.R.; Sanders, D.A.; McCormick, F. The GTPase superfamily: conserved structure and molecular mechanism (1991), Nature, 349, 117-127.
[Inaba 2002] Inaba, T.; Nagano, Y.; Nagasaki, T.; Sasaki, Y. Distinct localization of two closely related Ypt3/Rab11 proteins on the trafficking pathway in higher plants (2002), J. Biol. Chem., 277, 9183-9188.
[Spencer 2001] Spencer, A.G.; Orita, S.; Malone, C.J.; Han, M. A RHO GTPase-mediated pathway is required during P cell migration in Caenorhabditis elegans (2001), Proc. Natl. Acad. Sci. USA, 98, 13132-13137.
[Araripe 2005] Araripe, J.R.; Ramos, F.P.; Cunha e Silva, N.L.; Urmenyi, T.P.; Silva, R.; Leite Fontes, C.F.; da Silveira, J.F.; Rondinelli, E. Characterization of a RAB5 homologue in Trypanosoma cruzi (2005), Biochem. Biophys. Res. Commun., 329, 638-645.
[Ramos 2005] Ramos, F.P.; Araripe, J.R.; Urmenyi, T.P.; Silva, R.; Cunha e Silva, N.L.; Leite Fontes, C.F.; da Silveira, J.F.; Rondinelli, E. Characterization of RAB-like4, the first identified RAB-like protein from Trypanosoma cruzi with GTPase activity (2005), Biochem. Biophys. Res. Commun., 333, 808-817.
[de Melo 2006] de Melo, L.D.; Eisele, N.; Nepomuceno-Silva, J.L.; Lopes, U.G. TcRho1, the Trypanosoma cruzi Rho homologue, regulates cell-adhesion properties: evidence for a conserved function (2006), Biochem. Biophys. Res. Commun., 345, 617-622.
[Guemar 2007] Guemar, L.; de Santa Barbara, P.; Vignal, E.; Maurel, B.; Fort, P.; Faure, S. The small GTPase RhoV is an essential regulator of neural crest induction in Xenopus (2007), Dev. Biol., 310, 113-128.
[Mangahas 2008] Mangahas, P.M.; Yu, X.; Miller, K.G.; Zhou, Z. The small GTPase Rab2 functions in the removal of apoptotic cells in Caenorhabditis elegans (2008), J. Cell Biol., 180, 357-373.
[Field 2008] Field, M.C.; Horn, D.; Carrington, M. Analysis of small GTPase function in trypanosomes (2008), Methods Enzymol., 438, 57-76.
[Caruso 2008] Caruso, M.E.; Jenna, S.; Bouchecareilh, M.; Baillie, D.L.; Boismenu, D.; Halawani, D.; Latterich, M.; Chevet, E. GTPase-mediated regulation of the unfolded protein response in Caenorhabditis elegans is dependent on the AAA+ ATPase CDC-48 (2008), Mol. Cell. Biol., 28, 4261-4274.
[Koenig 2008] Koenig, P.; Oreb, M.; Hoefle, A.; Kaltofen, S.; Rippe, K.; Sinning, I.; Schleiff, E.; Tews, I. The GTPase cycle of the chloroplast import receptors Toc33/Toc34: implications from monomeric and dimeric structures (2008), Structure, 16, 585-596.
[Atre 2009] Atre, A.N.; Surve, S.V.; Shouche, Y.S.; Joseph, J.; Patole, M.S.; Deopurkar, R.L. Association of small Rho GTPases and actin ring formation in epithelial cells during the invasion by Candida albicans (2009), FEMS Immunol. Med. Microbiol., 55, 74-84.
[Miller 2009] Miller, A.L.; Bement, W.M. Regulation of cytokinesis by Rho GTPase flux (2009), Nat. Cell Biol., 11, 71-77.
[Hatano 2015] Hatano, T.; Morigasaki, S.; Tatebe, H.; Ikeda, K.; Shiozaki, K. Fission yeast Ryh1 GTPase activates TOR Complex 2 in response to glucose (2015), Cell Cycle, 14, 848-856.
[Hwang 2012] Hwang, J.; Tseitin, V.; Ramnarayan, K.; Shenderovich, M.D.; Inouye, M. Structure-based design and screening of inhibitors for an essential bacterial GTPase, Der (2012), J. Antibiot., 65, 237-243.
[Mori 2013] Mori, R.; Toda, T. The dual role of fission yeast Tbc1/cofactor C orchestrates microtubule homeostasis in tubulin folding and acts as a GAP for GTPase Alp41/Arl2 (2013), Mol. Biol. Cell, 24; 1713-24, S1-8.
[Hemsworth 2013] Hemsworth, G.R.; Price, H.P.; Smith, D.F.; Wilson, K.S. Crystal structure of the small GTPase Arl6/BBS3 from Trypanosoma brucei (2013), Protein Sci., 22, 196-203.
[Feng 2019] Feng, Y.; Ma, M.; Zhang, X.; Liu, D.; Wang, L.; Qian, C.; Wei, G.; Zhu, B. Characterization of small GTPase Rac1 and its interaction with PAK1 in crayfish Procambarus clarkii (2019), Fish Shellfish Immunol., 87, 178-183 .